Regulon: SO3277 regulon
Organism: Shewanella piezotolerans WP3
Source: RegPrecise 3
Regulator type: Transcription factor
Regulation mode: repressor
Size: 3 genes in 2 operons
Method: comparative genomics reconstruction; positions are relative to the first gene's start codon
Biological process: Multidrug resistance
Regulator family: TetR
Regulator locus tag: swp_1476
Regulog: SO3277 - Shewanellaceae

Regulated operons:
Operon SO3277
  Sites: ACTAGACTGTCTAGTCTATT at -100 (score 6.7); ACTAGACTGTCCAGTCCATT at -72 (score 6.5)
  SO3277 (swp_1476): Transcriptional regulator, TetR family
Operon SO3278-SO3279
  Sites: AATGGACTGGACAGTCTAGT at -105 (score 6.5); AATAGACTAGACAGTCTAGT at -77 (score 6.7)
  SO3278 (swp_1475): RND family efflux transporter MFP subunit
  SO3279 (swp_1474): acriflavine/multidrug efflux protein, AcrB/AcrD/AcrF family
